MNXR158812: Steryl-Ester Acylhydrolase

Reaction: cholest-5-en-3beta-yl (13Z,16Z-docosadienoate) (MNXM1103358) + H2O (WATER) = (13Z,16Z)-docosadienoic acid (MNXM1364555) + cholesterol (MNXM726122)
Mass and charge balanced.
Compounds:
- cholest-5-en-3beta-yl (13Z,16Z-docosadienoate) (MNXM1103358; chebi:166785), C49H84O2, charge 0, SMILES CCCCC/C=C\C/C=C\CCCCCCCCCCCC(=O)O[C@H]1CC[C@@]2(C)C(=CC[C@H]3[C@@H]4CC[C@H]([C@H](C)CCCC(C)C)[C@@]4(C)CC[C@@H]32)C1
- H2O (WATER; mnx:WATER), H2O, charge 0, SMILES [H]O[H]
- (13Z,16Z)-docosadienoic acid (MNXM1364555; chebi:75117), C22H40O2, charge 0, SMILES CCCCC/C=C\C/C=C\CCCCCCCCCCCC(=O)O
- cholesterol (MNXM726122; chebi:16113), C27H46O, charge 0, SMILES CC(C)CCC[C@@H](C)[C@H]1CC[C@H]2[C@@H]3CC=C4C[C@@H](O)CC[C@]4(C)[C@H]3CC[C@]12C

The same reaction in each source database:
- BiGG HMR_3741 (Steryl-Ester Acylhydrolase): H+ + Chsterol c + 13Z,16Z-Docosadienoic Acid = H2O H2O + Cholest-5-En-3Beta-Yl (13Z,16Z-Docosadienoate)
- VMH HMR_3595: Water + Cholest-5-En-3Beta-Yl (13Z,16Z-Docosadienoate) => h + cholesterol + 13Z,16Z-docosadienoic acid
- VMH HMR_3741: Water + Cholest-5-En-3Beta-Yl (13Z,16Z-Docosadienoate) => h + cholesterol + 13Z,16Z-docosadienoic acid
